A KEGG ortholog group

## Functional classification
- KEGG Orthology (KO) > Brite Hierarchies > Protein families: signaling and cellular processes > Transporters
- Transporters > ABC transporters, prokaryotic type > ABC-2 type and other transporters > Drug efflux transporter

Name of this ortholog: drug efflux transport system permease protein
KEGG ortholog K25180
Symbol: ybhR

## Genes in model organisms
- Escherichia coli K-12 MG1655: ybhR

## Cross-references
- COG: COG0842
- TC: 3.A.1.105.15 3.A.1.105.20

## References
- Feng Z et al. A Putative Efflux Transporter of the ABC Family, YbhFSR, in Escherichia coli Functions in Tetracycline Efflux and Na(+)(Li(+))/H(+) Transport. Front Microbiol 11:556 (2020) doi:10.3389/fmicb.2020.00556
